Nrf2/ARE signaling pathway
Food-Derived Pharmacological Modulators of the Nrf2/ARE Pathway: Their Role in the Treatment of Diseases. Feijie Zhao, et al. Molecules. 2021 Feb;26(4):1016. PMC7918973, F1

Nrf2/ARE signaling pathway. Under physiological conditions, Keap1 protein traps Nrf2 in the cytoplasm and ubiquitinates Nrf2, thereby promoting the proteolysis of Nrf2 by proteasomes. Under stress conditions, Nrf2 dissociates from the Keap1/Nrf2 complex. PKC, JNK, PIK3, and ERK can also activate Nrf2. Then, Nrf2 translocates into the nucleus, and combines with Maf and ARE to initiate transcription of downstream genes such as HO-1, NQO1, GCLM, and GCLC.

Text mining of the figure suggests these Homo sapiens genes: KEAP1, NQO1, GCLM, GCLC, MAF
